PTGER4: pathway-derived functional interactions
Reactome functional interaction network. Organism: Homo sapiens.

PTGER4 is acted on by [catalysis, same complex, shared input] GNAS, GNB1, GNG2.
PTGER4 is acted on by [catalysis, shared input] ADORA2B.
PTGER4 is acted on by [expression control] FOS, JUN, JUND, PPARG.